Relations of Homo sapiens SMARCC2 in PhosphoSitePlus, through Pathway Commons

SMARCC2 has its phosphorylation controlled by ATM [PMID 19525936]; ATR [PMID 19525936].